ZC3H18-AS1 (Homo sapiens): relations recorded in Comparative Toxicogenomics Database

ZC3H18-AS1 is affected by gold molecular entity [PMID 34973136]; titanium dioxide [PMID 34973136].